# TOP1
Type: protein
Organism: Homo sapiens
Identifier: P11387
Protein name: DNA topoisomerase 1

Curated causal relations that act on it:
- NONO (Non-POU domain-containing octamer-binding protein) up-regulates TOP1 by binding.
  Evidence (PMID 9756848; Homo sapiens, A-431 cell): We show that the psf/p54 dimer has pronounced stimulatory effect on dna catalysis by topoisomerase i
- SFPQ (Splicing factor, proline- and glutamine-rich) up-regulates TOP1 by binding.
  Evidence (PMID 9756848; Homo sapiens): We show that the psf/p54 dimer has pronounced stimulatory effect on dna catalysis by topoisomerase i
- ABL1 (Tyrosine-protein kinase ABL1) up-regulates the activity of TOP1 by phosphorylation at Tyr268 (AKMLDHEyTTKEIFR).
  Evidence (PMID 15448168; Homo sapiens): This study demonstrates that ABL1-dependent phosphorylation up-regulates topo I activity. The ABL1 SH3 domain bound directly to the N-terminal region of topo I. The results demonstrate that ABL1 phosphorylated topo I at Tyr268 in core subdomain II.
- CDK1 (Cyclin-dependent kinase 1) up-regulates the activity of TOP1 by phosphorylation at Ser394 (SKDAKVPsPPPGHKW), Ser112 (EKENGFSsPPQIKDE).
  Evidence (PMID 18408216; in vitro): In vitro kinase assays demonstrated that Ser(10) can be phosphorylated by casein kinase II, Ser(21) can be phosphorylated by protein kinase Calpha, and Ser(112) and Ser(394) can be phosphorylated by Cdk1.Collectively these results indicate that topo I is phosphorylated during mitosis at multiple sites, one of which enhances DNA relaxation activity in vitro and interaction with DNA in cells.
- CSNK2A1 (Casein kinase II subunit alpha) up-regulates the activity of TOP1 by phosphorylation at Ser10 (GDHLHNDsQIEADFR).
  Evidence (PMID 18408216; in vitro): In vitro kinase assays demonstrated that Ser(10) can be phosphorylated by casein kinase II, Ser(21) can be phosphorylated by protein kinase Calpha, and Ser(112) and Ser(394) can be phosphorylated by Cdk1.Collectively these results indicate that topo I is phosphorylated during mitosis at multiple sites, one of which enhances DNA relaxation activity in vitro and interaction with DNA in cells.
- PRKCA (Protein kinase C alpha type) up-regulates the activity of TOP1 by phosphorylation at Ser21 (ADFRLNDsHKHKDKH).
  Evidence (PMID 18408216; in vitro): In vitro kinase assays demonstrated that Ser(10) can be phosphorylated by casein kinase II, Ser(21) can be phosphorylated by protein kinase Calpha, and Ser(112) and Ser(394) can be phosphorylated by Cdk1.Collectively these results indicate that topo I is phosphorylated during mitosis at multiple sites, one of which enhances DNA relaxation activity in vitro and interaction with DNA in cells.
- irinotecan (chemical) down-regulates the activity of TOP1 by chemical inhibition.
  Evidence (PMID 15170677; Homo sapiens): Irinotecan (7-ethyl-10-[4-(1-piperidino)-1-piperidino]-carbonyloxycamptothecin; CPT-11) is a widely used potent antitumor drug that inhibits mammalian DNA topoisomerase I (Topo I)
- topotecan (chemical) down-regulates the activity of TOP1 by chemical inhibition.
  Evidence (PMID 11166732; Homo sapiens): Topotecan is a topoisomerase I inhibitor which is currently evaluated as an adjuvant agent for malignant glioma.
- PRKDC (DNA-dependent protein kinase catalytic subunit) destabilizes TOP1 by phosphorylation at Ser10 (GDHLHNDsQIEADFR).
  Evidence (PMID 28415827; Homo sapiens, HCT-15 cell): Here, we show that the Ku70/Ku80 heterodimer binds with topoI, and that the DNA-dependent protein kinase (DNA-PKcs) phosphorylates topoI on serine 10 (topoI-pS10), which is subsequently ubiquitinated by BRCA1.
- BRCA1 (Breast cancer type 1 susceptibility protein) destabilizes TOP1 by ubiquitination.
  Evidence (PMID 28415827; Homo sapiens, HCT-15 cell): Here, we show that the Ku70/Ku80 heterodimer binds with topoI, and that the DNA-dependent protein kinase (DNA-PKcs) phosphorylates topoI on serine 10 (topoI-pS10), which is subsequently ubiquitinated by BRCA1. Taken together, we conclude that BRCA1 is the E3 ligase for topoI, and the rate of topoI proteasomal degradation determines CPT response.